Model for the allosteric communication between AAA+ modules in Hsp104
Regulatory Circuits of the AAA+ Disaggregase Hsp104. Titus M. Franzmann, et al. J Biol Chem. 2011 May 20;286(20):17992-18001. PMC3093873, F7

Model for the allosteric communication between AAA+ modules in Hsp104. A, conformational coupling between NBD1 domains is the mechanistic basis for the trans interaction of protomers and propagates nucleotide-induced structural rearrangements across the hexamer. NBD1 can adopt two states that differ in their ATPase activity: T (square, low activity) and R (circle, high activity). The transition between the two states is concerted, i.e. it occurs simultaneously in a number of NBD1s, two of which are depicted here in white and gray. ATP binding to NBD1 stabilizes the T state, whereas ATP hydrolysis induces the transition to the R state. B, the trans interaction of NBD1 co-ordinates the behavior of NBD2 in the Hsp104 hexamer. Depicted are two of six protomers in gray and white. Similar to NBD1 (top), NBD2 (bottom) can adopt T and R states with differing ATPase activity. However, the T↔ R transition in NBD2 is inversely linked to the T↔ R transition in NBD1. ATP binding to NBD1 induces a concerted transition of NBD1 to the T state. Adoption of the T state is propagated to NBD2 using a NBD1→NBD2 cis pathway. It triggers a conformational change of NBD2 to the R state and stimulates nucleotide exchange, thereby strongly activating ATP turnover in this domain. ATP hydrolysis in NBD1 triggers the co-operative transition of NBD1 to the R state and concomitantly causes NBD2 to revert to the T state. C, nucleotide occupancy in NBD2 modulates the affinity of NBD1 toward ATP. When NBD2 is occupied with ADP (or empty), NBD1 adopts an open conformation with a low affinity toward ATP (R state). Binding of ATP to NBD2 induces a conformation of NBD1 to which ATP binds more tightly (T state). ATP hydrolysis in NBD2 facilitates the transition of NBD1 to the R state. D, allosteric model for ATP hydrolysis in Hsp104 is shown. For details, see “Discussion.”
